MNXR199920: reaction in the MetaNetX namespace

Reaction: a mixed (1,4)/(1,3)-alpha-D-glucan = a (1->4)-alpha-D-glucan
Not balanced or not checked.
Compounds:
- a mixed (1,4)/(1,3)-alpha-D-glucan (MNXM1562993; metacycM:Mixed-alpha-14-alpha-13-glucans), C48H81O41*, charge 0, SMILES [*]O[C@H]1O[C@H](CO)[C@@H](O[C@H]2O[C@H](CO)[C@@H](O[C@H]3O[C@H](CO)[C@@H](O)[C@H](O[C@H]4O[C@H](CO)[C@@H](O[C@H]5O[C@H](CO)[C@@H](O[C@H]6O[C@H](CO)[C@@H](O[C@H]7O[C@H](CO)[C@@H](O)[C@H](O)[C@H]7O)[C@H](O[C@H]7O[C@H](CO)[C@@H](O)[C@H](O)[C@H]7O)[C@H]6O)[C@H](O)[C@H]5O)[C@H](O)[C@H]4O)[C@H]3O)[C@H](O)[C@H]2O)[C@H](O)[C@H]1O
- a (1->4)-alpha-D-glucan (MNXM733514; metacycM:1-4-alpha-D-Glucan), C24H40O21*2, charge 0, SMILES [*]O[C@H]1O[C@H](CO)[C@@H](O[C@H]2O[C@H](CO)[C@@H](O[C@H]3O[C@H](CO)[C@@H](O[C@H]4O[C@H](CO)[C@@H](O[*])[C@H](O)[C@H]4O)[C@H](O)[C@H]3O)[C@H](O)[C@H]2O)[C@H](O)[C@H]1O
EC numbers: 2.4.1.ex

The same reaction in each source database:
- MetaCyc RXN-23253: a (1->4)-alpha-D-glucan => a mixed (1,4)/(1,3)-alpha-D-glucan
